A biochemical reaction

## Equation
GDP-mannose + N-Acetyl-D-glucosaminyldiphosphoundecaprenol <=> GDP + alpha-D-Mannosyl-(1->3)-N-acetyl-alpha-D-glucosaminyl-diphospho-ditrans,octacis-undecaprenol

## Compounds
* GDP (C00035, C10H15N5O11P2)
* GDP-mannose (C00096, C16H25N5O16P2)
* N-Acetyl-D-glucosaminyldiphosphoundecaprenol (C01289, C63H105NO12P2)
* alpha-D-Mannosyl-(1->3)-N-acetyl-alpha-D-glucosaminyl-diphospho-ditrans,octacis-undecaprenol (C21780, C69H115NO17P2)

## Substrate-product pairs
* GDP / GDP-mannose (RC00005)

The reaction described above: GDP-alpha-D-mannose:N-acetyl-alpha-D-glucosaminyl-diphospho-ditrans,octacis-undecaprenol 3-alpha-mannosyltransferase (configuration-retaining)
KEGG reaction R11937

## Enzymes
* N-acetyl-alpha-D-glucosaminyl-diphospho-ditrans,octacis-undecaprenol 3-alpha-mannosyltransferase (EC 2.4.1.348)

## Cross-references
* RHEA: 53319
